A drug

Properties
- Formula: PtCl2. 2NH3
- Exact mass: 298.9556
- Mol weight: 300.05

Efficacy
- Antineoplastic, Cell growth inhibitor

Diseases
- Testicular tumors
- Ovarian tumors
- Bladder cancer

Targets
- DNA

Metabolism
- Transporter: SLC22A2

Class
- Antineoplastic
- DG01679  Platinum compound
- Transporter substrate
- DG02854  SLC22A2 substrate

Name of this drug: Cisplatin (JP19/USP/INN)
KEGG drug D00275
Also called: Platinol (TN)

Classification
- Anatomical Therapeutic Chemical (ATC) classification > L ANTINEOPLASTIC AND IMMUNOMODULATING AGENTS > L01 ANTINEOPLASTIC AGENTS > L01X OTHER ANTINEOPLASTIC AGENTS > L01XA Platinum compounds > L01XA01 Cisplatin
- USP drug classification > Antineoplastics > Alkylating Agents > Alkylating Agents, Other > Cisplatin
- Therapeutic category of drugs in Japan > 4  Agents affecting cellular function > 42  Antineoplastics > 429  Miscellaneous > 4291  Other Antitumors
- Drug groups > Antineoplastic > DG01679  Platinum compound
- Drug groups > Transporter substrate > DG02854  SLC22A2 substrate
- Drugs listed in the Japanese Pharmacopoeia > Chemicals
- Drug metabolizing enzymes and transporters [br08309.html] > Drug transporters
- Pharmacogenomic biomarkers [br08341.html] > Polymorphisms and mutations affecting drug response

Comment
- platinum compound
- DNA alkylator
- Same as: C06911
- Therapeutic category: 4291
- ATC code: L01XA01
- Product: D00275<JP/US>

Cross-references
- CAS: 15663-27-1
- PubChem: 7847341
- ChEBI: 27899
- PDB-CCD: CPT[PDBj]
- J-GLOBAL: J277.914E
